IL9 (Homo sapiens): relations recorded in Comparative Toxicogenomics Database
Pathway Commons computed the links between genes from records about chemicals. Many just mean that two genes share a chemical or a treatment in the cited papers.

IL9 has its expression controlled by IL1A [PMID 10820229].
IL9 has its state changed by IL1A [PMID 10820229]; IL1RN [PMID 10820229]; IL4 [PMID 10820229].
IL9 is affected by 2-naphthylamine [PMID 18247414]; 3-chlorophenol [PMID 18486366]; 4-hydroxynon-2-enal [PMID 12419474]; Arsenic [PMID 27838757]; Nicotine [PMID 18247414]; Resveratrol [PMID 23557933]; Zinc deficiency [PMID 18356318]; aflatoxin B1 [PMID 27153756]; atrazine [PMID 22378314]; benzo[a]pyrene [PMID 18247414, 22316170, 27901495]; bis(2-chloroethyl) sulfide [PMID 16173061]; emamectin benzoate [PMID 36269090]; fragrance [PMID 24768652]; ionomycin [PMID 10820229]; lipopolysaccharide [PMID 32800949]; nickel atom [PMID 24768652, 25583101]; tert-butyl hydroperoxide [PMID 12419474]; triclosan [PMID 20507366].